Norspermine
KEGG compound C21004
Also called: N,N'-Bis(3-aminopropyl)-1,3-propanediamine

Properties
- Formula: C9H24N4
- Exact mass: 188.2001
- Mol weight: 188.31

Reactions
- S-Adenosylmethioninamine + Norspermidine <=> 5'-Methylthioadenosine + Norspermine + H+ (R11088, EC 2.5.1.126)
- S-Adenosylmethioninamine + Norspermine <=> 5'-Methylthioadenosine + Caldopentamine + H+ (R11089, EC 2.5.1.127)

Cross-references
- PubChem: 254741462
- PDB-CCD: SPE[PDBj]
